Reaction: a cyclic beta-1,2-glucan [side 1] + H(+) [side 2] + ADP [side 2] + phosphate [side 2] = a cyclic beta-1,2-glucan [side 2] + ATP [side 2] + H2O [side 2]
Mass and charge balanced. Transport between compartments.

The same reaction in each source database:
- MetaCyc: a cyclic beta-1,2-glucan [inside] + ATP [inside] + H2O [inside] => a cyclic beta-1,2-glucan [outside] + ADP [inside] + phosphate [inside] + H+ [inside]

Names: ABC-type beta-glucan transporter
EC numbers: 7.5.2.3 (ABC-type beta-glucan transporter)
Source identifiers: MetaCyc TRANS-RXN2B4Q-127
MetaNetX MNXR200738
